YNCG0018C (SGD:S000006755)
Organism: Saccharomyces cerevisiae S288C
Type: Gene Ontology causal activity model

Annotated activities:
- YNCG0018C acts in translational elongation [PMID 9023104]
- YNCG0018C has triplet codon-amino acid adaptor activity [PMID 9023104]
Other statements:
- YNCG0018C (located in cytosol) [PMID 9023104]